# midkine
KEGG ortholog K06828
Symbol: MDK

Functional classification
* KEGG Orthology (KO) > Brite Hierarchies > Protein families: signaling and cellular processes > Glycosaminoglycan binding proteins
* Glycosaminoglycan binding proteins > Heparan sulfate / Heparin > Growth factors/receptors

Genes in model organisms
* Homo sapiens (human): MDK
* Mus musculus (house mouse): Mdk
* Rattus norvegicus (rat): Mdk
* Danio rerio (zebrafish): mdka, mdkb

References
* Kretschmer PJ et al. Cloning, characterization and developmental regulation of two members of a novel human gene family of neurite outgrowth-promoting proteins. Growth Factors 5:99-114 (1991) PMID:1768439
